Ortholog: mothers against decapentaplegic homolog 5
KEGG ortholog K16790
Symbol: SMAD5

[Pathways]
* Hormone signaling (map04081)
* TGF-beta signaling pathway (map04350)
* Signaling pathways regulating pluripotency of stem cells (map04550)

[Genes in model organisms]
* Homo sapiens (human): SMAD5
* Mus musculus (house mouse): Smad5
* Rattus norvegicus (rat): Smad5
* Danio rerio (zebrafish): smad5

[Cross-references]
* GO: 0070410

[References]
* Hild M et al. The smad5 mutation somitabun blocks Bmp2b signaling during early dorsoventral patterning of the zebrafish embryo. Development 126:2149-59 (1999)
* Santibanez JF et al. TGF-beta/TGF-beta receptor system and its role in physiological and pathological conditions. Clin Sci (Lond) 121:233-51 (2011) doi:10.1042/CS20110086
